EC 2.6.1.93: neamine transaminase

Reaction catalysed:
- neamine + 2-oxoglutarate = 6'-oxoparomamine + L-glutamate
Other names: glutamate--6'-dehydroparomamine aminotransferase
Comments:
- The reaction occurs in vivo in the opposite direction.
- Involved in the biosynthetic pathways of several clinically important aminocyclitol antibiotics, including kanamycin B, butirosin, neomycin and ribostamycin.
- Works in combination with EC 1.1.3.43 to replace the 6'-hydroxy group of paromamine with an amino group.
- The enzyme from the bacterium Streptomyces kanamyceticus can also catalyze EC 2.6.1.94, which leads to production of kanamycin A.
- The enzyme from the bacterium Streptomyces fradiae can also catalyze EC 2.6.1.95, leading to production of neomycin C.
Class: Transferases (EC 2.-.-.-) > Transferring nitrogenous groups (EC 2.6.-.-) > Transaminases (EC 2.6.1.-)
Rhea reactions: neamine + 2-oxoglutarate = 6'-oxoparomamine + L-glutamate (RHEA:34039)
Cofactors recorded on its proteins: pyridoxal 5'-phosphate (3)
Pathways recorded on its proteins:
- Antibiotic biosynthesis; butirosin biosynthesis (1)
- Antibiotic biosynthesis; kanamycin biosynthesis (1)
- Antibiotic biosynthesis; neomycin biosynthesis (1)

Swiss-Prot proteins (3 in 3 organisms):
- Niallia circulans (Bacillus circulans): btrB (Q4H4F5)
- Streptomyces fradiae (Streptomyces roseoflavus): neoN (Q53U08)
- Streptomyces kanamyceticus: kacL (Q6L741)
